Organism: Homo sapiens
Source: CollecTRI2
Regulator class: transcription cofactor
Content: signed links from curated resources and from text mining of abstracts (ExTRI2); counts in brackets are statements of an increase or a decrease

Activated targets (4):
- AR (androgen receptor): ExTRI2 (6 up, 1 down); PMID 17082327, 12858356, 17110431, 10709768, 15514032, 11673464
- CCND1 (cyclin D1): ExTRI2, TRRUST (3 up, 0 down); PMID 17510080
- KLK3 (kallikrein related peptidase 3): ExTRI2 (2 up, 1 down); PMID 11673464, 17110431, 17082327, 12124798
- VDR (vitamin D receptor): ExTRI2 (3 up, 0 down); PMID 15805579

Repressed targets (1):
- PNPLA6 (patatin like domain 6, lysophospholipase): ExTRI2; PMID 26606397

Targets with no sign in the literature, given a positive sign by the database's default rules (1):
- KLK2 (kallikrein related peptidase 2): ExTRI2; PMID 12124798

Regulator: RNF14 (ring finger protein 14)
